Regulon: T-box(Trp) regulon
Species: Clostridium beijerincki NCIMB 8052
Database: RegPrecise 3
Biological process: Amino acid metabolism
Effector: Trp-tRNA
Regulator family: RF00230
Regulog: T-box(Trp) - Clostridiaceae
Regulator type: RNA regulatory element
Size: 8 genes in 2 operons
Method: comparative genomics reconstruction; positions are relative to the first gene's start codon

Regulated operons:
- trpE-trpG-trpD-trpC-trpF-trpB-trpA. Element: AATATAGAGTTAGAA... at -193 (score 19.1). Genes: trpE (Cbei_1749): Anthranilate synthase, aminase component (EC 4.1.3.27) # TrpAa; trpG (Cbei_1750): Anthranilate synthase, amidotransferase component (EC 4.1.3.27) @ Para-aminobenzoate synthase, amidotransferase component (EC 2.6.1.85) # TrpAb@PabAb; trpD (Cbei_1751): Anthranilate phosphoribosyltransferase (EC 2.4.2.18); trpC (Cbei_1752): Indole-3-glycerol phosphate synthase (EC 4.1.1.48); trpF (Cbei_1753): Phosphoribosylanthranilate isomerase (EC 5.3.1.24); trpB (Cbei_1754): Tryptophan synthase beta chain (EC 4.2.1.20); trpA (Cbei_1755): Tryptophan synthase alpha chain (EC 4.2.1.20).
- trpP. Element: TAAATCCTATGAAGA... at -408 (score 103.7). Genes: trpP (Cbei_0652): Substrate-specific component TrpP of tryptophan ECF transporter.
